Curated chemical-gene interactions, Comparative Toxicogenomics Database
Organism: Oryctolagus cuniculus

The compound results in decreased activity of protein:
- GNMT (PMID 15181470)

Compound: S-Adenosylhomocysteine (MeSH D012435)
